ABCC;Active_transporters
Organism: Homo sapiens
Source: Almen2009, classes

Members (11):
1. ABCC1, ABCC10, ABCC11, ABCC12, ABCC2, ABCC3, ABCC4, ABCC6, ABCC8, ABCC9, CFTR